Candidate Homo sapiens genes, from OCR of the figure and alias matching: HRAS, NRAS, KRAS, RALA, RALB, RADIL, RAP1GDS1, RHOA

Caption: Schematic of RAS pathway features identified in this study. Among them are new, paralog-specific RAS/effector GI and PPIs, heterogeneity in GIs between MAPK pathway components, new roles in membrane dynamics for the RAS effectors RIN and RADIL, a striking intersection between RAS and RAP signaling, and synthetic lethal GIs between RALA and RALB and between RAP1GDS1 and RHOA that are contingent on KRAS activity.
Paper: Combined Proteomic and Genetic Interaction Mapping Reveals New RAS Effector Pathways and Susceptibilities. Marcus R. Kelly, et al. Cancer Discov. ;10(12):1950-1967. PMC7710624, F7
Pathway figure: Genetic and Physical Interaction Mapping Reveal New Facets of RAS Pathway Biology
